Viral dsRNA:TLR3:TRIF:TRAF6:TAK1:TAB1:TAB2 Complex (Viral dsRNA:TLR3:TRIF:TRAF6:TAK1:TAB1:TAB2 Complex [cytosol])
Signalling relations curated in SPIKE. Organism: Homo sapiens.
Generated from Reactome Viral_dsRNA_TLR3_TRIF_TRAF6_TAK1_TAB1_TAB2_Complex__cytosol_1. Matched to Reactome Activated TRAF6:Phospho-TAK1:TAB1:Phospho-Tab2 Complex [cytosol]

- Complex with members: MAP3K7, TAB1, TAB2, TRAF6, Viral dsRNA:TLR3:TRIF complex
- Downstream: Viral dsRNA:TLR3:TRIF:TRAF6:TAK1:TAB1:TAB2 Complex activates (+) MAPK8 by phosphorylation. MKK4 phosphorylates and activates JNKGenerated from reactome catalysis protein_kinase_activity_of_Activated_TRAF6_Phospho_TAK1_TAB1_Phospho_Tab2_Complex__cytosol_ and reaction Phosphorylation of JNK by the Activated TRAF6:Phospho-TAK1:TAB1:Phospho-Tab2 Complex [Deacon, K 1997, PMID 9162092]
- Downstream: Viral dsRNA:TLR3:TRIF:TRAF6:TAK1:TAB1:TAB2 Complex activates (+) MAPK1 by phosphorylation. At the beginning of this reaction, 1 molecule of 'ATP', and 1 molecule of 'MAPK1' are present. At the end of this reaction, 1 molecule of 'MAPK1-P', and 1 molecule of 'ADP' are present.

This reaction takes place in the 'cytosol' and  is mediated by the 'protein kinase activity' of 'Activated TRAF6:Phospho-TAK1:TAB1:Phospho-Tab2 Complex'.
Generated from reactome catalysis protein_kinase_activity_of_Activated_TRAF6_Phospho_TAK1_TAB1_Phospho_Tab2_Complex__cytosol_1 and reaction TRAF6:Phosho-TAK1:Tab1:PhosphoTAB2 mediated phosphorylation of MAPK1/p38 [Lee, RJ 1999, PMID 10066798]
- Downstream: Viral dsRNA:TLR3:TRIF:TRAF6:TAK1:TAB1:TAB2 Complex activates (+) IKK by phosphorylation. At the beginning of this reaction, 1 molecule of 'ATP', and 1 molecule of 'Inhibitor of KappaB kinase (IKK) Complex' are present. At the end of this reaction, 1 molecule of 'Activated IKK Complex', and 1 molecule of 'ADP' are present.

This reaction takes place in the 'cytosol' and  is mediated by the 'protein kinase activity' of 'Activated TRAF6:Phospho-TAK1:TAB1:Phospho-Tab2 Complex'.
Generated from reactome catalysis protein_kinase_activity_of_Activated_TRAF6_Phospho_TAK1_TAB1_Phospho_Tab2_Complex__cytosol_2 and reaction TRAF6:Phosho-TAK1:Tab1:PhosphoTAB2 mediated phosphorylation of the IKK Complex [Arch, RH 1998, PMID 9744859]